MNXR188710: PSSA HP

Reaction: CMP (MNXM1103302) + Phosphatidylserine Hp specific (MNXM7667) = CDP-Diacylglycerol Hp specific (MNXM7157) + L-serine (MNXM737787)
Not balanced or not checked.
Compounds:
- CMP (MNXM1103302; chebi:60377), C9H12N3O8P, charge -2, SMILES NC1=NC(=O)N([C@@H]2O[C@H](COP(=O)([O-])[O-])[C@@H](O)[C@H]2O)C=C1
- Phosphatidylserine Hp specific (MNXM7667; biggM:ps_HP)
- CDP-Diacylglycerol Hp specific (MNXM7157; biggM:cdpdag_HP)
- L-serine (MNXM737787; chebi:33384), C3H7NO3, charge 0, SMILES [NH3+][C@@H](CO)C(=O)[O-]
EC numbers: 2.7.8.8 (CDP-diacylglycerol--serine O-phosphatidyltransferase)

The same reaction in each source database:
- BiGG PSSA_HP (PSSA HP): CMP C9H12N3O8P + H+ + Phosphatidylserine Hp specific = L-Serine + CDP-Diacylglycerol Hp specific
- ModelSEED rxn11002 (PSSA_HP; PhosphatidylserinesynthaseHpspecific): L-Serine + CDP-DiacylglycerolHpspecific = CMP + H+ + PhosphatidylserineHpspecific
